Curated chemical-gene interactions, Comparative Toxicogenomics Database
Organism: Ovis aries

The compound results in decreased activity of protein:
- PTGS2 (PMID 12163478)

Compound: beta-Naphthoflavone (MeSH D019324)
